Regulon: LFY regulon (part 1 of 7)
Species: Arabidopsis thaliana
Database: PlantRegMap
Regulator gene: AT5G61850, floral meristem identity control protein LEAFY (LFY)

Targets (3575):
- MIR838 (AT1G01046), ncRNA: ChIP-seq (seedling)
- LHY (AT1G01060), Homeodomain-like superfamily protein: ChIP-seq (seedling)
- AT1G01100, 60S acidic ribosomal protein family: ChIP-seq (seedling)
- AT1G01180, S-adenosyl-L-methionine-dependent methyltransferases superfamily protein: ChIP-seq (seedling)
- AT1G01210, DNA-directed RNA polymerase, subunit M, archaeal: ChIP-seq (seedling)
- AT1G01225, NC domain-containing protein-like protein: ChIP-seq (seedling)
- AT1G01355, Putative endonuclease or glycosyl hydrolase: ChIP-seq (seedling)
- RCAR1 (AT1G01360), regulatory component of ABA receptor 1: ChIP-seq (seedling)
- AT1G01440, hypothetical protein (DUF3133): ChIP-seq (seedling)
- AT1G01490, Heavy metal transport/detoxification superfamily protein: ChIP-seq (seedling)
- ASG4 (AT1G01520), Homeodomain-like superfamily protein: ChIP-seq (seedling)
- AT1G01640, BTB/POZ domain-containing protein: ChIP-seq (seedling)
- ATAF1 (AT1G01720), NAC (No Apical Meristem) domain transcriptional regulator superfamily protein: ChIP-seq (seedling)
- AT1G01725, adenylosuccinate synthetase: ChIP-seq (seedling)
- AT1G01730, uncharacterized protein: ChIP-seq (seedling)
- BSK4 (AT1G01740), kinase with tetratricopeptide repeat domain-containing protein: ChIP-seq (seedling)
- AT1G01830, ARM repeat superfamily protein: ChIP-seq (seedling)
- AT1G01870, tRNA-Val: ChIP-seq (seedling)
- AT1G01880, 5'-3' exonuclease family protein: ChIP-seq (seedling)
- AT1G01910, P-loop containing nucleoside triphosphate hydrolases superfamily protein: ChIP-seq (seedling)
- AT1G01920, SET domain-containing protein: ChIP-seq (seedling)
- AT1G01940, Cyclophilin-like peptidyl-prolyl cis-trans isomerase family protein: ChIP-seq (seedling)
- ARK2 (AT1G01950), armadillo repeat kinesin 2: ChIP-seq (seedling)
- AT1G01970, Tetratricopeptide repeat (TPR)-like superfamily protein: ChIP-seq (seedling)
- AT1G02070, zinc ion-binding protein: ChIP-seq (seedling)
- FUS5 (AT1G02090), Proteasome component (PCI) domain protein: ChIP-seq (seedling)
- AT1G02110, bZIP domain class transcription factor (DUF630 and DUF632): ChIP-seq (seedling)
- VAD1 (AT1G02120), GRAM domain family protein: ChIP-seq (seedling)
- MAGO (AT1G02140), mago nashi family protein: ChIP-seq (seedling)
- ALG12 (AT1G02145), homolog of asparagine-linked glycosylation 12: ChIP-seq (seedling)
- AT1G02160, Cox19 family protein (CHCH motif): ChIP-seq (seedling)
- NAC004 (AT1G02230), NAC domain containing protein 4: ChIP-seq (seedling)
- NIMIN1 (AT1G02450), NIM1-interacting 1: ChIP-seq (seedling)
- IMPA-6 (AT1G02690), importin alpha isoform 6: ChIP-seq (seedling)
- CSLD5 (AT1G02730), cellulose synthase-like D5: ChIP-seq (seedling)
- AT1G02965, uncharacterized protein: ChIP-seq (seedling)
- WEE1 (AT1G02970), WEE1-like kinase: ChIP-seq (seedling)
- SPI (AT1G03060), BEACH-DOMAIN HOMOLOG A1: ChIP-seq (seedling)
- AT1G03070, Bax inhibitor-1 family protein: ChIP-seq (seedling)
- NET1D (AT1G03080), kinase interacting (KIP1-like) family protein: ChIP-seq (seedling)
- MCCA (AT1G03090), methylcrotonyl-CoA carboxylase alpha chain: ChIP-seq (seedling)
- AT1G03150, Acyl-CoA N-acyltransferases (NAT) superfamily protein: ChIP-seq (seedling)
- FZL (AT1G03160), FZO-like protein: ChIP-seq (seedling)
- AT1G03180, non-structural protein: ChIP-seq (seedling)
- AT1G03200, uncharacterized protein: ChIP-seq (seedling)
- AT1G03230, Eukaryotic aspartyl protease family protein: ChIP-seq (seedling)
- AT1G03240, uncharacterized protein: ChIP-seq (seedling)
- AT1G03290, ELKS/Rab6-interacting/CAST family protein: ChIP-seq (seedling)
- ATDUF1 (AT1G03300), agenet domain protein (DOMAIN OF UNKNOWN FUNCTION 724 1): ChIP-seq (seedling)
- DBE1 (AT1G03310), debranching enzyme 1: ChIP-seq (seedling)
- AT1G03350, BSD domain-containing protein: ChIP-seq (seedling)
- AT1G03457, RNA-binding (RRM/RBD/RNP motifs) family protein: ChIP-seq (seedling)
- LIN2 (AT1G03475), Coproporphyrinogen III oxidase: ChIP-seq (seedling)
- AT1G03510, Tetratricopeptide repeat (TPR)-like superfamily protein: ChIP-seq (seedling)
- AT1G03560, Pentatricopeptide repeat (PPR-like) superfamily protein: ChIP-seq (seedling)
- AT1G03570, tRNA-Gln: ChIP-seq (seedling)
- AT1G03743, ncRNA: ChIP-seq (seedling)
- AT1G03746, ncRNA: ChIP-seq (seedling)
- SWI2 (AT1G03750), switch 2: ChIP-seq (seedling)
- TPX2 (AT1G03780), thioredoxin-dependent peroxidase 2: ChIP-seq (seedling)
- AT1G03830, guanylate-binding family protein: ChIP-seq (seedling)
- PCS2 (AT1G03980), phytochelatin synthase 2: ChIP-seq (seedling)
- AT1G03982, PAK-box/P21-Rho-binding family protein: ChIP-seq (seedling)
- BARD1 (AT1G04020), breast cancer associated RING 1: ChIP-seq (seedling)
- IAA10 (AT1G04100), indoleacetic acid-induced protein 10: ChIP-seq (seedling)
- EIF2 GAMMA (AT1G04170), eukaryotic translation initiation factor 2 gamma subunit: ChIP-seq (seedling)
- TPR3 (AT1G04190), Tetratricopeptide repeat (TPR)-like superfamily protein: ChIP-seq (seedling)
- AT1G04230, rRNA-processing EFG1-like protein (DUF2361): ChIP-seq (seedling)
- AT1G04300, TRAF-like superfamily protein: ChIP-seq (seedling)
- AT1G04425, ncRNA: ChIP-seq (seedling)
- AT1G04430, S-adenosyl-L-methionine-dependent methyltransferases superfamily protein: ChIP-seq (seedling)
- AT1G04470, hypothetical protein (DUF810): ChIP-seq (seedling)
- CTF18 (AT1G04730), P-loop containing nucleoside triphosphate hydrolases superfamily protein: ChIP-seq (seedling)
- VAMP721 (AT1G04750), vesicle-associated membrane protein 721: ChIP-seq (seedling)
- VAMP726 (AT1G04760), vesicle-associated membrane protein 726: ChIP-seq (seedling)
- AT1G04790, RING/U-box superfamily protein: ChIP-seq (seedling)
- PRMT10 (AT1G04870), protein arginine methyltransferase 10: ChIP-seq (seedling)
- Tic20-I (AT1G04940), translocon at the inner envelope membrane of chloroplasts 20: ChIP-seq (seedling)
- AT1G04945, HIT-type Zinc finger family protein: ChIP-seq (seedling)
- AT1G04960, golgin family A protein (DUF1664): ChIP-seq (seedling)
- AT1G04985, triacylglycerol lipase-like protein: ChIP-seq (seedling)
- AT1G05070, transmembrane protein, putative (DUF1068): ChIP-seq (seedling)
- AT1G05080, F-box/RNI-like/FBD-like domains-containing protein: ChIP-seq (seedling)
- AT1G05140, Peptidase M50 family protein: ChIP-seq (seedling)
- AT1G05350, NAD(P)-binding Rossmann-fold superfamily protein: ChIP-seq (seedling)
- AT1G05430, uncharacterized protein: ChIP-seq (seedling)
- SDE3 (AT1G05460), P-loop containing nucleoside triphosphate hydrolases superfamily protein: ChIP-seq (seedling)
- NTMC2T2.1 (AT1G05500), Calcium-dependent lipid-binding (CaLB domain) family protein: ChIP-seq (seedling)
- AT1G05575, uncharacterized protein: ChIP-seq (seedling)
- AT1G05670, Pentatricopeptide repeat (PPR-like) superfamily protein: ChIP-seq (seedling)
- AT1G05790, lipase class 3 family protein: ChIP-seq (seedling)
- POM1 (AT1G05850), Chitinase family protein: ChIP-seq (seedling)
- AT1G05860, INO80 complex subunit D-like protein: ChIP-seq (seedling)
- NTH2 (AT1G05900), endonuclease III 2: ChIP-seq (seedling)
- AT1G05970, RNA-binding (RRM/RBD/RNP motifs) family protein: ChIP-seq (seedling)
- AT1G06135, uncharacterized protein: ChIP-seq (seedling)
- RHON1 (AT1G06190), Rho termination factor: ChIP-seq (seedling)
- AT1G06420, DNA ligase-like protein: ChIP-seq (seedling)
- FTSH8 (AT1G06430), FTSH protease 8: ChIP-seq (seedling)
- AT1G06515, transmembrane protein, putative (DUF3317): ChIP-seq (seedling)
- AT1G06590, anaphase-promoting complex subunit: ChIP-seq (seedling)
- JASON (AT1G06660), aspartyl/glutamyl-tRNA(Asn/Gln) amidotransferase subunit: ChIP-seq (seedling)
- NIH (AT1G06670), nuclear DEIH-boxhelicase: ChIP-seq (seedling)
- PSBP-1 (AT1G06680), photosystem II subunit P-1: ChIP-seq (seedling)
- AT1G06790, RNA polymerase Rpb7 N-terminal domain-containing protein: ChIP-seq (seedling)
- AT1G06810, endonuclease/glycosyl hydrolase: ChIP-seq (seedling)
- AT1G06860, tRNA-Gly: ChIP-seq (seedling)
- AT1G06890, nodulin MtN21 /EamA-like transporter family protein: ChIP-seq (seedling)
- AT1G06923, transcription repressor OFP17-like protein: ChIP-seq (seedling)
- AT1G06960, RNA-binding (RRM/RBD/RNP motifs) family protein: ChIP-seq (seedling)
- EXO70B2 (AT1G07000), exocyst subunit exo70 family protein B2: ChIP-seq (seedling)
- SLP1 (AT1G07010), Calcineurin-like metallo-phosphoesterase superfamily protein: ChIP-seq (seedling)
- AT1G07040, plant/protein: ChIP-seq (seedling)
- AT1G07119, ncRNA: ChIP-seq (seedling)
- NDA1 (AT1G07180), alternative NAD(P)H dehydrogenase 1: ChIP-seq (seedling)
- AT1G07280, Tetratricopeptide repeat (TPR)-like superfamily protein: ChIP-seq (seedling)
- RLP1 (AT1G07390), receptor like protein 1: ChIP-seq (seedling)
- HAI2 (AT1G07430), highly ABA-induced PP2C protein 2: ChIP-seq (seedling)
- AT1G07480, Transcription factor IIA, alpha/beta subunit: ChIP-seq (seedling)
- AT1G07500, uncharacterized protein: ChIP-seq (seedling)
- APK1A (AT1G07570), Protein kinase superfamily protein: ChIP-seq (seedling)
- AT1G07580, tRNA-Ala: ChIP-seq (seedling)
- PLL5 (AT1G07630), pol-like 5: ChIP-seq (seedling)
- RAD51D (AT1G07745), DNA repair RAD51-like protein: ChIP-seq (seedling)
- AT1G07870, Protein kinase superfamily protein: ChIP-seq (seedling)
- RNL (AT1G07910), RNAligase: ChIP-seq (seedling)
- AT1G07940, GTP binding Elongation factor Tu family protein: ChIP-seq (seedling)
- U1.5 (AT1G08115), ncRNA: ChIP-seq (seedling)
- AT1G08120, TP53-regulating kinase-like protein: ChIP-seq (seedling)
- AT1G08170, Histone superfamily protein: ChIP-seq (seedling)
- ADT6 (AT1G08250), arogenate dehydratase 6: ChIP-seq (seedling)
- AT1G08360, Ribosomal protein L1p/L10e family: ChIP-seq (seedling)
- CRT3 (AT1G08450), calreticulin 3: ChIP-seq (seedling)
- SSL3 (AT1G08470), strictosidine synthase-like 3: ChIP-seq (seedling)
- AT1G08592, ncRNA: ChIP-seq (seedling)
- THA1 (AT1G08630), threonine aldolase 1: ChIP-seq (seedling)
- CJD1 (AT1G08640), Chloroplast J-like domain 1: ChIP-seq (seedling)
- PS1 (AT1G08700), Presenilin-1: ChIP-seq (seedling)
- AT1G08710, F-box family protein: ChIP-seq (seedling)
- AT1G08760, GPI-anchored adhesin-like protein, putative (DUF936): ChIP-seq (seedling)
- ERD6 (AT1G08930), Major facilitator superfamily protein: ChIP-seq (seedling)
- NF-YC9 (AT1G08970), nuclear factor Y, subunit C9: ChIP-seq (seedling)
- AT1G09245, Plant self-incompatibility protein S1 family: ChIP-seq (seedling)
- AT1G09320, agenet domain-containing protein: ChIP-seq (seedling)
- GolS3 (AT1G09350), galactinol synthase 3: ChIP-seq (seedling)
- NIMIN-3 (AT1G09415), NIM1-interacting 3: ChIP-seq (seedling)
- G6PD4 (AT1G09420), glucose-6-phosphate dehydrogenase 4: ChIP-seq (seedling)
- Haspin (AT1G09450), Protein kinase superfamily protein: ChIP-seq (seedling)
- AT1G09483, myosin heavy chain, cardiac protein: ChIP-seq (seedling)
- GLP5 (AT1G09560), germin-like protein 5: ChIP-seq (seedling)
- AT1G09690, Translation protein SH3-like family protein: ChIP-seq (seedling)
- AT1G10040, alpha/beta-Hydrolases superfamily protein: ChIP-seq (seedling)
- AT1G10050, glycosyl hydrolase family 10 protein / carbohydrate-binding domain-containing protein: ChIP-seq (seedling)
- AT1G10280, Core-2/I-branching beta-1,6-N-acetylglucosaminyltransferase family protein: ChIP-seq (seedling)
- AT1G10490, GNAT acetyltransferase (DUF699): ChIP-seq (seedling)
- PUB18 (AT1G10560), plant U-box 18: ChIP-seq (seedling)
- AT1G10580, Transducin/WD40 repeat-like superfamily protein: ChIP-seq (seedling)
- EMB3103 (AT1G10910), Pentatricopeptide repeat (PPR) superfamily protein: ChIP-seq (seedling)
- FD1 (AT1G10960), ferredoxin 1: ChIP-seq (seedling)
- MLO4 (AT1G11000), Seven transmembrane MLO family protein: ChIP-seq (seedling)
- AT1G11050, Protein kinase superfamily protein: ChIP-seq (seedling)
- AT1G11200, organic solute transporter ostalpha protein (DUF300): ChIP-seq (seedling)
- AT1G11210, cotton fiber protein, putative (DUF761): ChIP-seq (seedling)
- AT1G11220, cotton fiber, putative (DUF761): ChIP-seq (seedling)
- AT1G11240, ribosomal RNA-processing protein: ChIP-seq (seedling)
- SYP125 (AT1G11250), syntaxin of plants 125: ChIP-seq (seedling)
- SD1-13 (AT1G11350), S-domain-1 13: ChIP-seq (seedling)
- AT1G11360, Adenine nucleotide alpha hydrolases-like superfamily protein: ChIP-seq (seedling)
- DUF2 (AT1G11420), agenet domain protein (DOMAIN OF UNKNOWN FUNCTION 724 2): ChIP-seq (seedling)
- MORF9 (AT1G11430), plastid developmental protein DAG: ChIP-seq (seedling)
- AT1G11640, tRNA-Trp: ChIP-seq (seedling)
- AT1G11700, senescence regulator (Protein of unknown function, DUF584): ChIP-seq (seedling)
- APA1 (AT1G11910), aspartic proteinase A1: ChIP-seq (seedling)
- AT1G11950, Transcription factor jumonji (jmjC) domain-containing protein: ChIP-seq (seedling)
- SNOR111 (AT1G12013), ncRNA: ChIP-seq (seedling)
- AT1G12020, uncharacterized protein: ChIP-seq (seedling)
- AT1G12070, Immunoglobulin E-set superfamily protein: ChIP-seq (seedling)
- AT1G12390, Cornichon family protein: ChIP-seq (seedling)
- AT1G12440, A20/AN1-like zinc finger family protein: ChIP-seq (seedling)
- AT1G12450, SNARE associated Golgi protein family: ChIP-seq (seedling)
- AT1G12470, zinc ion binding protein: ChIP-seq (seedling)
- AT1G12490, F-box associated ubiquitination effector family protein: ChIP-seq (seedling)
- AT1G12510, tRNA-Val: ChIP-seq (seedling)
- DDF1 (AT1G12610), Integrase-type DNA-binding superfamily protein: ChIP-seq (seedling)
- PP2-A12 (AT1G12710), phloem protein 2-A12: ChIP-seq (seedling)
- UGE1 (AT1G12780), UDP-D-glucose/UDP-D-galactose 4-epimerase 1: ChIP-seq (seedling)
- AT1G12800, Nucleic acid-binding, OB-fold-like protein: ChIP-seq (seedling)
- AT1G12830, nucleolin: ChIP-seq (seedling)
- DET3 (AT1G12840), vacuolar ATP synthase subunit C (VATC) / V-ATPase C subunit / vacuolar proton pump C subunit (DET3): ChIP-seq (seedling)
- AT1G12845, uncharacterized protein: ChIP-seq (seedling)
- ERF1-2 (AT1G12920), eukaryotic release factor 1-2: ChIP-seq (seedling)
- AT1G13000, transmembrane protein, putative (DUF707): ChIP-seq (seedling)
- AT1G13195, RING/U-box superfamily protein: ChIP-seq (seedling)
- AOC4 (AT1G13280), allene oxide cyclase 4: ChIP-seq (seedling)
- AT1G13850, tRNA-Ala: ChIP-seq (seedling)
- AT1G13990, plant/protein: ChIP-seq (seedling)
- AT1G14200, RING/U-box superfamily protein: ChIP-seq (seedling)
- AT1G14205, Ribosomal L18p/L5e family protein: ChIP-seq (seedling)
- AT1G14270, CAAX amino terminal protease family protein: ChIP-seq (seedling)
- PKS2 (AT1G14280), phytochrome kinase substrate 2: ChIP-seq (seedling)
- AT1G14315, F-box and associated interaction domains-containing protein: ChIP-seq (seedling)
- SAC52 (AT1G14320), Ribosomal protein L16p/L10e family protein: ChIP-seq (seedling)
- AT1G14340, RNA-binding (RRM/RBD/RNP motifs) family protein: ChIP-seq (seedling)
- APK2A (AT1G14370), protein kinase 2A: ChIP-seq (seedling)
- IQD28 (AT1G14380), IQ-domain 28: ChIP-seq (seedling)
- AT1G14650, SWAP (Suppressor-of-White-APricot)/surp domain-containing protein / ubiquitin family protein: ChIP-seq (seedling)
- NHX8 (AT1G14660), Na+/H+ exchanger 8: ChIP-seq (seedling)
- AT1G14680, early endosome antigen: ChIP-seq (seedling)
- AT1G14710, hydroxyproline-rich glycoprotein family protein: ChIP-seq (seedling)
- TTA1 (AT1G14740), class I heat shock protein, putative (DUF1423): ChIP-seq (seedling)
- AT1G14770, RING/FYVE/PHD zinc finger superfamily protein: ChIP-seq (seedling)
- AT1G14810, semialdehyde dehydrogenase family protein: ChIP-seq (seedling)
- NUP155 (AT1G14850), nucleoporin 155: ChIP-seq (seedling)
- AT1G14990, uncharacterized protein: ChIP-seq (seedling)
- QSOX1 (AT1G15020), quiescin-sulfhydryl oxidase 1: ChIP-seq (seedling)
- AT1G15090, tRNA-Asn: ChIP-seq (seedling)
- AT1G15150, MATE efflux family protein: ChIP-seq (seedling)
- AT1G15175, ncRNA: ChIP-seq (seedling)
- SHH1 (AT1G15215), SAWADEE HOMEODOMAIN protein: ChIP-seq (seedling)
- AT1G15230, uncharacterized protein: ChIP-seq (seedling)
- AT1G15260, LOW protein: ATP-dependent RNA helicase-like protein: ChIP-seq (seedling)
- AT1G15290, Tetratricopeptide repeat (TPR)-like superfamily protein: ChIP-seq (seedling)
- AT1G15405, ncRNA: ChIP-seq (seedling)
- AT1G15410, aspartate-glutamate racemase family: ChIP-seq (seedling)
- AT1G15530, Concanavalin A-like lectin protein kinase family protein: ChIP-seq (seedling)
- CENP-C (AT1G15660), centromere protein C: ChIP-seq (seedling)
- AVP1 (AT1G15690), Inorganic H pyrophosphatase family protein: ChIP-seq (seedling)
- AT1G15740, Leucine-rich repeat family protein: ChIP-seq (seedling)
- AT1G15790, mediator of RNA polymerase II transcription subunit 15a-like protein: ChIP-seq (seedling)
- AT1G15800, uncharacterized protein: ChIP-seq (seedling)
- AT1G15850, Transducin/WD40 repeat-like superfamily protein: ChIP-seq (seedling)
- AT1G15890, Disease resistance protein (CC-NBS-LRR class) family: ChIP-seq (seedling)
- AT1G16040, phosphatidylinositol-glycan biosynthesis class F-like protein: ChIP-seq (seedling)
- AT1G16080, nuclear protein: ChIP-seq (seedling)
- WAKL2 (AT1G16130), wall associated kinase-like 2: ChIP-seq (seedling)
- WAKL4 (AT1G16150), wall associated kinase-like 4: ChIP-seq (seedling)
- AT1G16170, ephrin-A3 protein: ChIP-seq (seedling)
- AT1G16210, coiled-coil protein: ChIP-seq (seedling)
- SYP51 (AT1G16240), syntaxin of plants 51: ChIP-seq (seedling)
- CYCB3;1 (AT1G16330), cyclin b3;1: ChIP-seq (seedling)
- AT1G16430, Surfeit locus protein 5 subunit 22 of Mediator complex: ChIP-seq (seedling)
- AT1G16489, ncRNA: ChIP-seq (seedling)
- REV7 (AT1G16590), DNA-binding HORMA family protein: ChIP-seq (seedling)
- AT1G16635, ncRNA: ChIP-seq (seedling)
- AT1G16640, AP2/B3-like transcriptional factor family protein: ChIP-seq (seedling)
- HAC12 (AT1G16710), histone acetyltransferase of the CBP family 12: ChIP-seq (seedling)
- ACR11 (AT1G16880), uridylyltransferase-like protein: ChIP-seq (seedling)
- EBS3 (AT1G16900), Alg9-like mannosyltransferase family: ChIP-seq (seedling)
- AT1G16916, uncharacterized protein: ChIP-seq (seedling)
- RABA1b (AT1G16920), RAB GTPase homolog A1B: ChIP-seq (seedling)
- STIPL1 (AT1G17070), GC-rich sequence DNA-binding factor-like protein with Tuftelin interacting domain-containing protein: ChIP-seq (seedling)
- AT1G17080, Ribosomal protein L18ae family: ChIP-seq (seedling)
- AT1G17145, RING/U-box superfamily protein: ChIP-seq (seedling)
- AT1G17232, ncRNA: ChIP-seq (seedling)
- RLP3 (AT1G17250), receptor like protein 3: ChIP-seq (seedling)
- AT1G17345, SAUR-like auxin-responsive protein family: ChIP-seq (seedling)
- AT1G17430, alpha/beta-Hydrolases superfamily protein: ChIP-seq (seedling)
- AT1G17450, B-block binding subunit of TFIIIC: ChIP-seq (seedling)
- ELF4-L4 (AT1G17455), ELF4-like 4: ChIP-seq (seedling)
- IQD7 (AT1G17480), IQ-domain 7: ChIP-seq (seedling)
- AT1G17490, epidermal patterning factor-like protein: ChIP-seq (seedling)
- MYA1 (AT1G17580), myosin 1: ChIP-seq (seedling)
- AT1G17630, Pentatricopeptide repeat (PPR-like) superfamily protein: ChIP-seq (seedling)
- BTF3 (AT1G17880), basic transcription factor 3: ChIP-seq (seedling)
- GER2 (AT1G17890), NAD(P)-binding Rossmann-fold superfamily protein: ChIP-seq (seedling)
- ATARCA (AT1G18080), Transducin/WD40 repeat-like superfamily protein: ChIP-seq (seedling)
- AT1G18090, 5'-3' exonuclease family protein: ChIP-seq (seedling)
- AT1G18310, glycosyl hydrolase family 81 protein: ChIP-seq (seedling)
- AT1G18320, Mitochondrial import inner membrane translocase subunit Tim17/Tim22/Tim23 family protein: ChIP-seq (seedling)
- EPR1 (AT1G18330), Homeodomain-like superfamily protein: ChIP-seq (seedling)
- AT1G18335, Acyl-CoA N-acyltransferases (NAT) superfamily protein: ChIP-seq (seedling)
- AT1G18340, basal transcription factor complex subunit-like protein: ChIP-seq (seedling)
- AT1G18382, ncRNA: ChIP-seq (seedling)
- AT1G18415, ncRNA: ChIP-seq (seedling)
- AT1G18430, tRNA-Asp: ChIP-seq (seedling)
- AT1G18440, Peptidyl-tRNA hydrolase family protein: ChIP-seq (seedling)
- AT1G18486, uncharacterized protein: ChIP-seq (seedling)
- AT1G18490, 2-aminoethanethiol dioxygenase, putative (DUF1637): ChIP-seq (seedling)
- MAML-4 (AT1G18500), methylthioalkylmalate synthase-like 4: ChIP-seq (seedling)
- AT1G18735, ncRNA: ChIP-seq (seedling)
- AT1G18745, ncRNA: ChIP-seq (seedling)
- AGL65 (AT1G18750), AGAMOUS-like 65: ChIP-seq (seedling)
- AT1G18850, uncharacterized protein: ChIP-seq (seedling)
- AT1G18940, Nodulin-like / Major Facilitator Superfamily protein: ChIP-seq (seedling)
- AT1G19110, inter-alpha-trypsin inhibitor heavy chain-like protein: ChIP-seq (seedling)
- ARF19 (AT1G19220), auxin response factor 19: ChIP-seq (seedling)
- AT1G19330, histone deacetylase complex subunit: ChIP-seq (seedling)
- AT1G19400, Erythronate-4-phosphate dehydrogenase family protein: ChIP-seq (seedling)
- AT1G19430, S-adenosyl-L-methionine-dependent methyltransferases superfamily protein: ChIP-seq (seedling)
- AT1G19460, Galactose oxidase/kelch repeat superfamily protein: ChIP-seq (seedling)
- AT1G19490, Basic-leucine zipper (bZIP) transcription factor family protein: ChIP-seq (seedling)
- AT1G19650, Sec14p-like phosphatidylinositol transfer family protein: ChIP-seq (seedling)
- AT1G19660, Wound-responsive family protein: ChIP-seq (seedling)
- AT1G19740, ATP-dependent protease La (LON) domain protein: ChIP-seq (seedling)
- PUP14 (AT1G19770), purine permease 14: ChIP-seq (seedling)
- ABCI14 (AT1G19800), trigalactosyldiacylglycerol 1: ChIP-seq (seedling)
- GH9B5 (AT1G19940), glycosyl hydrolase 9B5: ChIP-seq (seedling)
- AT1G19980, cytomatrix protein-like protein: ChIP-seq (seedling)
- AT1G19990, nucleolin: ChIP-seq (seedling)
- AT1G20060, ATP binding microtubule motor family protein: ChIP-seq (seedling)
- AT1G20065, DNA-directed RNA polymerase I subunit RPA12-like protein: ChIP-seq (seedling)
- EMB2719 (AT1G20200), PAM domain (PCI/PINT associated module) protein: ChIP-seq (seedling)
- AT1G20210, tRNA-Asp: ChIP-seq (seedling)
- AT1G20225, Thioredoxin superfamily protein: ChIP-seq (seedling)
- AT1G20230, Pentatricopeptide repeat (PPR) superfamily protein: ChIP-seq (seedling)
- VAB3 (AT1G20260), ATPase, V1 complex, subunit B protein: ChIP-seq (seedling)
- AT1G20310, syringolide-induced protein: ChIP-seq (seedling)
- AT1G20460, NADH-ubiquinone oxidoreductase chain: ChIP-seq (seedling)
- OPCL1 (AT1G20510), OPC-8:0 CoA ligase1: ChIP-seq (seedling)
- AT1G20515, ncRNA: ChIP-seq (seedling)
- ASG5 (AT1G20650), Protein kinase superfamily protein: ChIP-seq (seedling)
- AT1G20691, ncRNA: ChIP-seq (seedling)
- HMGB2 (AT1G20693), high mobility group B2: ChIP-seq (seedling)
- HMGB3 (AT1G20696), high mobility group B3: ChIP-seq (seedling)
- AT1G20750, RAD3-like DNA-binding helicase protein: ChIP-seq (seedling)
- AT1G20760, Calcium-binding EF hand family protein: ChIP-seq (seedling)
- AT1G20800, F-box/associated interaction domain protein: ChIP-seq (seedling)
- AT1G20810, FKBP-like peptidyl-prolyl cis-trans isomerase family protein: ChIP-seq (seedling)
- XCP2 (AT1G20850), xylem cysteine peptidase 2: ChIP-seq (seedling)
- CDKB2;2 (AT1G20930), cyclin-dependent kinase B2;2: ChIP-seq (seedling)
- emb1507 (AT1G20960), U5 small nuclear ribonucleoprotein helicase: ChIP-seq (seedling)
- AT1G21000, PLATZ transcription factor family protein: ChIP-seq (seedling)
- AT1G21060, Serine/Threonine-kinase, putative (Protein of unknown function, DUF547): ChIP-seq (seedling)
- IGMT1 (AT1G21100), O-methyltransferase family protein: ChIP-seq (seedling)
- IGMT2 (AT1G21120), O-methyltransferase family protein: ChIP-seq (seedling)
- IGMT4 (AT1G21130), O-methyltransferase family protein: ChIP-seq (seedling)
- LSM3A (AT1G21190), Small nuclear ribonucleoprotein family protein: ChIP-seq (seedling)
- AT1G21200, sequence-specific DNA binding transcription factor: ChIP-seq (seedling)
- AT1G21380, Target of Myb protein 1: ChIP-seq (seedling)
- PDIL1-1 (AT1G21750), PDI-like 1-1: ChIP-seq (seedling)
- FBP7 (AT1G21760), F-box protein 7: ChIP-seq (seedling)
- AT1G21770, Acyl-CoA N-acyltransferases (NAT) superfamily protein: ChIP-seq (seedling)
- AT1G21790, TRAM, LAG1 and CLN8 (TLC) lipid-sensing domain containing protein: ChIP-seq (seedling)
- UREF (AT1G21840), urease accessory protein F: ChIP-seq (seedling)
- LYM1 (AT1G21880), lysm domain GPI-anchored protein 1 precursor: ChIP-seq (seedling)
- MUB6 (AT1G22050), membrane-anchored ubiquitin-fold protein 6 precursor: ChIP-seq (seedling)
- AT1G22140, zinc finger CCCH domain protein: ChIP-seq (seedling)
- AUF2 (AT1G22220), F-box family protein: ChIP-seq (seedling)
- ZYP1b (AT1G22275), Myosin heavy chain-related protein: ChIP-seq (seedling)
- AT1G22290, 14-3-3 family protein: ChIP-seq (seedling)
- AT1G22403, ncRNA: ChIP-seq (seedling)
- AT1G22410, Class-II DAHP synthetase family protein: ChIP-seq (seedling)
- MYB3 (AT1G22640), myb domain protein 3: ChIP-seq (seedling)
- A/N-InvD (AT1G22650), Plant neutral invertase family protein: ChIP-seq (seedling)
- AT1G22790, Low affinity potassium transport system protein: ChIP-seq (seedling)
- AT1G22860, Vacuolar sorting protein 39: ChIP-seq (seedling)
- AT1G22960, Pentatricopeptide repeat (PPR) superfamily protein: ChIP-seq (seedling)
- AT1G22970, cyclin-D1-binding protein: ChIP-seq (seedling)
- AT1G23000, Heavy metal transport/detoxification superfamily protein: ChIP-seq (seedling)
- AT1G23037, F-box associated ubiquitination effector family protein: ChIP-seq (seedling)
- AT1G23220, Dynein light chain type 1 family protein: ChIP-seq (seedling)
- RPL27AB (AT1G23290), Ribosomal protein L18e/L15 superfamily protein: ChIP-seq (seedling)
- AT1G23440, Peptidase C15, pyroglutamyl peptidase I-like protein: ChIP-seq (seedling)
- AT1G23700, Protein kinase superfamily protein: ChIP-seq (seedling)
- AT1G23830, uncharacterized protein: ChIP-seq (seedling)
- AT1G23850, uncharacterized protein: ChIP-seq (seedling)
- RSZ21 (AT1G23860), RS-containing zinc finger protein 21: ChIP-seq (seedling)
- AT1G23960, hypothetical protein (DUF626): ChIP-seq (seedling)
- AT1G23965, transcription factor: ChIP-seq (seedling)
- AT1G24040, Acyl-CoA N-acyltransferases (NAT) superfamily protein: ChIP-seq (seedling)
- AT1G24050, RNA-processing, Lsm domain-containing protein: ChIP-seq (seedling)
- ARL1 (AT1G24120), ARG1-like 1: ChIP-seq (seedling)
- AT1G24160, triadin: ChIP-seq (seedling)
- LGT9 (AT1G24170), Nucleotide-diphospho-sugar transferases superfamily protein: ChIP-seq (seedling)
- AT1G24265, bZIP transcription factor, putative (DUF1664): ChIP-seq (seedling)
- AT1G24300, GYF domain-containing protein: ChIP-seq (seedling)
- AT1G24350, Acid phosphatase/vanadium-dependent haloperoxidase-related protein: ChIP-seq (seedling)
- AT1G24360, NAD(P)-binding Rossmann-fold superfamily protein: ChIP-seq (seedling)
- AT1G24530, Transducin/WD40 repeat-like superfamily protein: ChIP-seq (seedling)
- AT1G24580, RING/U-box superfamily protein: ChIP-seq (seedling)
- ASB1 (AT1G25220), anthranilate synthase beta subunit 1: ChIP-seq (seedling)
- CES (AT1G25330), basic helix-loop-helix (bHLH) DNA-binding superfamily protein: ChIP-seq (seedling)
- AT1G25360, Pentatricopeptide repeat (PPR) superfamily protein: ChIP-seq (seedling)
- AT1G25375, Metallo-hydrolase/oxidoreductase superfamily protein: ChIP-seq (seedling)
- NDT2 (AT1G25380), NAD+ transporter 2: ChIP-seq (seedling)
- AT1G25422, uncharacterized protein: ChIP-seq (seedling)
- BBX15 (AT1G25440), B-box type zinc finger protein with CCT domain-containing protein: ChIP-seq (seedling)
- RCN1 (AT1G25490), ARM repeat superfamily protein: ChIP-seq (seedling)
- AT1G26100, Cytochrome b561/ferric reductase transmembrane protein family: ChIP-seq (seedling)
- AT1G26160, Metal-dependent phosphohydrolase: ChIP-seq (seedling)
- AT1G26208, ncRNA: ChIP-seq (seedling)
- AT1G26300, BSD domain-containing protein: ChIP-seq (seedling)
- AT1G26460, Tetratricopeptide repeat (TPR)-like superfamily protein: ChIP-seq (seedling)
- GRF12 (AT1G26480), general regulatory factor 12: ChIP-seq (seedling)
- AT1G26500, Pentatricopeptide repeat (PPR) superfamily protein: ChIP-seq (seedling)
- AT1G26610, C2H2-like zinc finger protein: ChIP-seq (seedling)
- AT1G26640, Amino acid kinase family protein: ChIP-seq (seedling)
- AT1G26650, Son of sevenless protein: ChIP-seq (seedling)
- AT1G26790, Dof-type zinc finger DNA-binding family protein: ChIP-seq (seedling)
- AT1G26800, RING/U-box superfamily protein: ChIP-seq (seedling)
- CUL3 (AT1G26830), cullin 3: ChIP-seq (seedling)
- ORC6 (AT1G26840), origin recognition complex protein 6: ChIP-seq (seedling)
- RPL10B (AT1G26910), Ribosomal protein L16p/L10e family protein: ChIP-seq (seedling)
- KDR (AT1G26945), basic helix-loop-helix (bHLH) DNA-binding superfamily protein: ChIP-seq (seedling)
- AT1G27000, GRIP/coiled-coil protein, putative (DUF1664): ChIP-seq (seedling)
- AT1G27220, paired amphipathic helix repeat-containing protein: ChIP-seq (seedling)
- AT1G27330, Ribosome associated membrane protein RAMP4: ChIP-seq (seedling)
- GUT2 (AT1G27440), Exostosin family protein: ChIP-seq (seedling)
- APT1 (AT1G27450), adenine phosphoribosyl transferase 1: ChIP-seq (seedling)
- AT1G27470, transducin family protein / WD-40 repeat family protein: ChIP-seq (seedling)
- AT1G27480, alpha/beta-Hydrolases superfamily protein: ChIP-seq (seedling)
- KLCR3 (AT1G27500), Tetratricopeptide repeat (TPR)-like superfamily protein: ChIP-seq (seedling)
- AT1G27700, Syntaxin/t-SNARE family protein: ChIP-seq (seedling)
- AT1G27752, Ubiquitin system component Cue protein: ChIP-seq (seedling)
- SAT32 (AT1G27760), interferon-related developmental regulator family protein / IFRD protein family: ChIP-seq (seedling)
- AT1G27850, RUN/FYVE domain protein: ChIP-seq (seedling)
- AT1G28000, Pentatricopeptide repeat (PPR) superfamily protein: ChIP-seq (seedling)
- ABCB14 (AT1G28010), P-glycoprotein 14: ChIP-seq (seedling)
- AT1G28060, Pre-mRNA-splicing factor 3: ChIP-seq (seedling)
- GH3.17 (AT1G28130), Auxin-responsive GH3 family protein: ChIP-seq (seedling)
- AT1G28150, uncharacterized protein: ChIP-seq (seedling)
- AT1G28260, Telomerase activating protein Est1: ChIP-seq (seedling)
- DEG15 (AT1G28320), protease-like protein: ChIP-seq (seedling)
- DYL1 (AT1G28330), dormancy-associated protein-like 1: ChIP-seq (seedling)
- LCR31 (AT1G28335), low-molecular-weight cysteine-rich 31: ChIP-seq (seedling)
- GRX480 (AT1G28480), Thioredoxin superfamily protein: ChIP-seq (seedling)
- AT1G28530, deneddylase: ChIP-seq (seedling)
- AT1G28600, GDSL-like Lipase/Acylhydrolase superfamily protein: ChIP-seq (seedling)
- ARAB-1 (AT1G28670), GDSL-like Lipase/Acylhydrolase superfamily protein: ChIP-seq (seedling)
- AT1G28760, guanosine-3',5'-bis (diphosphate) 3'-pyrophosphohydrolase, putative (DUF2215): ChIP-seq (seedling)
- AT1G28815, uncharacterized protein: ChIP-seq (seedling)
- AT1G29060, Target SNARE coiled-coil domain protein: ChIP-seq (seedling)
- SNOR105 (AT1G29071), ncRNA: ChIP-seq (seedling)
- ATS9 (AT1G29150), non-ATPase subunit 9: ChIP-seq (seedling)
- CIPK18 (AT1G29230), CBL-interacting protein kinase 18: ChIP-seq (seedling)
- ERD2 (AT1G29330), ER lumen protein retaining receptor family protein: ChIP-seq (seedling)
- AT1G29460, SAUR-like auxin-responsive protein family: ChIP-seq (seedling)
- AT1G29465, uncharacterized protein: ChIP-seq (seedling)
- AT1G29470, S-adenosyl-L-methionine-dependent methyltransferases superfamily protein: ChIP-seq (seedling)
- AT1G29700, Metallo-hydrolase/oxidoreductase superfamily protein: ChIP-seq (seedling)
- AT1G29790, S-adenosyl-L-methionine-dependent methyltransferases superfamily protein: ChIP-seq (seedling)
- AT1G29810, Transcriptional coactivator/pterin dehydratase: ChIP-seq (seedling)
- AT1G29820, Magnesium transporter CorA-like family protein: ChIP-seq (seedling)
- AT1G29870, tRNA synthetase class II (G, H, P and S) family protein: ChIP-seq (seedling)
- AT1G29880, glycyl-tRNA synthetase / glycine-tRNA ligase: ChIP-seq (seedling)
- CAB3 (AT1G29910), chlorophyll A/B binding protein 3: ChIP-seq (seedling)
- CAB2 (AT1G29920), chlorophyll A/B-binding protein 2: ChIP-seq (seedling)
- CAB1 (AT1G29930), chlorophyll A/B binding protein 1: ChIP-seq (seedling)
- GA2OX2 (AT1G30040), gibberellin 2-oxidase: ChIP-seq (seedling)
- JAZ8 (AT1G30135), jasmonate-zim-domain protein 8: ChIP-seq (seedling)
- TCP24 (AT1G30210), TEOSINTE BRANCHED 1, cycloidea, and PCF family 24: ChIP-seq (seedling)
- AT1G30475, uncharacterized protein: ChIP-seq (seedling)
- NF-YA7 (AT1G30500), nuclear factor Y, subunit A7: ChIP-seq (seedling)
- AAE14 (AT1G30520), acyl-activating enzyme 14: ChIP-seq (seedling)
- AT1G30630, Coatomer epsilon subunit: ChIP-seq (seedling)
- AT1G30640, Protein kinase family protein: ChIP-seq (seedling)
- AT1G30730, FAD-binding Berberine family protein: ChIP-seq (seedling)
- JMJ18 (AT1G30810), Transcription factor jumonji (jmj) family protein / zinc finger (C5HC2 type) family protein: ChIP-seq (seedling)
- AT1G30890, Integral membrane HRF1 family protein: ChIP-seq (seedling)
- OSB4 (AT1G31010), organellar single-stranded DNA binding protein 4: ChIP-seq (seedling)
- TO2 (AT1G31020), thioredoxin O2: ChIP-seq (seedling)
- IMD3 (AT1G31180), isopropylmalate dehydrogenase 3: ChIP-seq (seedling)
- AT1G31240, Bromodomain transcription factor: ChIP-seq (seedling)
- AT1G31370, Ubiquitin-specific protease family C19-related protein: ChIP-seq (seedling)
- FEI1 (AT1G31420), Leucine-rich repeat protein kinase family protein: ChIP-seq (seedling)
- SGR2 (AT1G31480), shoot gravitropism 2 (SGR2): ChIP-seq (seedling)
- AT1G31620, uncharacterized protein: ChIP-seq (seedling)
- AT1G31660, bystin-like protein: ChIP-seq (seedling)
- AT1G31760, SWIB/MDM2 domain superfamily protein: ChIP-seq (seedling)
- AT1G31790, Tetratricopeptide repeat (TPR)-like superfamily protein: ChIP-seq (seedling)
- CYP97A3 (AT1G31800), cytochrome P450, family 97, subfamily A, polypeptide 3: ChIP-seq (seedling)
- AT1G31835, uncharacterized protein: ChIP-seq (seedling)
- BRX (AT1G31880), DZC (Disease resistance/zinc finger/chromosome condensation-like region) domain containing protein: ChIP-seq (seedling)
- ATDAD1 (AT1G32210), Defender against death (DAD family) protein: ChIP-seq (seedling)
- HSFA1D (AT1G32330), heat shock transcription factor A1D: ChIP-seq (seedling)
- AT1G32410, Vacuolar protein sorting 55 (VPS55) family protein: ChIP-seq (seedling)
- PKp3 (AT1G32440), plastidial pyruvate kinase 3: ChIP-seq (seedling)
- FdC2 (AT1G32550), 2Fe-2S ferredoxin-like superfamily protein: ChIP-seq (seedling)
- AtLEA4-1 (AT1G32560), Late embryogenesis abundant protein, group 1 protein: ChIP-seq (seedling)
- AT1G32710, Cytochrome c oxidase, subunit Vib family protein: ChIP-seq (seedling)
- GBSS1 (AT1G32900), UDP-Glycosyltransferase superfamily protein: ChIP-seq (seedling)
- AT1G32928, Avr9/Cf-9 rapidly elicited protein: ChIP-seq (seedling)
- AT1G32930, Galactosyltransferase family protein: ChIP-seq (seedling)
- AT1G33030, O-methyltransferase family protein: ChIP-seq (seedling)
- NACA5 (AT1G33040), nascent polypeptide-associated complex subunit alpha-like protein 5: ChIP-seq (seedling)
- AT1G33270, Acyl transferase/acyl hydrolase/lysophospholipase superfamily protein: ChIP-seq (seedling)
- AT1G33290, P-loop containing nucleoside triphosphate hydrolases superfamily protein: ChIP-seq (seedling)
- FAS4 (AT1G33390), RNA helicase family protein: ChIP-seq (seedling)
- AT1G33500, tropomyosin: ChIP-seq (seedling)
- AT1G33612, Leucine-rich repeat (LRR) family protein: ChIP-seq (seedling)
- AT1G33709: ChIP-seq (seedling)
- AT1G34042, uncharacterized protein: ChIP-seq (seedling)
- NAC017 (AT1G34190), NAC domain containing protein 17: ChIP-seq (seedling)
- SERK2 (AT1G34210), somatic embryogenesis receptor-like kinase 2: ChIP-seq (seedling)
- AT1G34418, ncRNA: ChIP-seq (seedling)
- EMB3003 (AT1G34430), 2-oxoacid dehydrogenases acyltransferase family protein: ChIP-seq (seedling)
- EMB2756 (AT1G34550), transmembrane protein (DUF616): ChIP-seq (seedling)
- AT1G34570, Essential protein Yae1, N-terminal: ChIP-seq (seedling)
- AT1G34770, melanoma-associated antigen G1-like protein: ChIP-seq (seedling)
- AT1G35350, EXS (ERD1/XPR1/SYG1) family protein: ChIP-seq (seedling)
- AT1G35490, bZIP family transcription factor: ChIP-seq (seedling)
- AT1G35500, uncharacterized protein: ChIP-seq (seedling)
- AT1G35510, O-fucosyltransferase family protein: ChIP-seq (seedling)
- AT1G35710, kinase family with leucine-rich repeat domain-containing protein: ChIP-seq (seedling)
- AT1G36060, Integrase-type DNA-binding superfamily protein: ChIP-seq (seedling)
- AT1G36320, uncharacterized protein: ChIP-seq (seedling)
- AT1G43171, B3 domain protein: ChIP-seq (seedling)
- AT1G43245, SET domain-containing protein: ChIP-seq (seedling)
- RAB18 (AT1G43890), RAB GTPASE HOMOLOG B18: ChIP-seq (seedling)
- AT1G44000, STAY-GREEN-like protein: ChIP-seq (seedling)
- CYCA1;1 (AT1G44110), Cyclin A1;1: ChIP-seq (seedling)
- CH1 (AT1G44446), Pheophorbide a oxygenase family protein with Rieske 2Fe-2S domain-containing protein: ChIP-seq (seedling)
- AT1G44674: ChIP-seq (seedling)
- AT1G45248, Nucleolar histone methyltransferase-related protein: ChIP-seq (seedling)
- VFB1 (AT1G47056), VIER F-box protein 1: ChIP-seq (seedling)
- AT1G47265, uncharacterized protein: ChIP-seq (seedling)
- AT1G47330, methyltransferase, putative (DUF21): ChIP-seq (seedling)
- AT1G47400, uncharacterized protein: ChIP-seq (seedling)
- OSB1 (AT1G47720), Primosome PriB/single-strand DNA-binding protein: ChIP-seq (seedling)
- AT1G47900, filament-like protein (DUF869): ChIP-seq (seedling)
- AT1G47980, desiccation-like protein: ChIP-seq (seedling)
- mtLPD1 (AT1G48030), mitochondrial lipoamide dehydrogenase 1: ChIP-seq (seedling)
- AT1G48100, Pectin lyase-like superfamily protein: ChIP-seq (seedling)
- ECT7 (AT1G48110), evolutionarily conserved C-terminal region 7: ChIP-seq (seedling)
- AT1G48120, serine/threonine-protein phosphatase 7 long form-like protein: ChIP-seq (seedling)
